18-Crown-6 (cpd30637) in ModelSEED biochemistry

formula C12H24O6, charge 0, mass 264.0

Formed in:
- 18-Crown-6 [inside] <=> 18-Crown-6 [outside] (rxn39198)